Reaction: ubiquinol-10 + Acceptor = ubiquinone-10 + a reduced two electron carrier
Not balanced or not checked.

The same reaction in each source database:
- MetaCyc: ubiquinol-10 + an oxidized electron carrier = ubiquinone-10 + a reduced two electron carrier
- ModelSEED: Acceptor + ubiquinol(10) = Ubidecarenone + Donor-H2

Names: RXN-9348.c

Source identifiers: MetaCyc RXN-9348, ModelSEED rxn25514
MetaNetX MNXR122770
